Estradiol-17beta 3-glucuronide
KEGG compound C05503
Also called: 17beta-Estradiol 3-(beta-D-glucuronide)

## Properties
* Formula: C24H32O8
* Exact mass: 448.2097
* Mol weight: 448.50

## Reactions
* Estradiol-17beta + UDP-glucuronate <=> Estradiol-17beta 3-glucuronide + UDP (R03091, EC 2.4.1.17)

## Pathways
* Steroid hormone biosynthesis (map00140)
* Bile secretion (map04976)

## Classification
* Lipids > ST  Sterol lipids > ST02 Steroids > ST0201 C18 steroids (estrogens) and derivatives
* Lipids > ST  Sterol lipids > ST05 Steroid conjugates > ST0501 Glucuronides

## Cross-references
* PubChem: 7856
* ChEBI: 175586 36489
* LIPIDMAPS: LMST05010007
* J-GLOBAL: J506.208J
